MNXR115234: 3-KETOGLUCOSIDASE-RXN.c.metaexp.BETA-D-FRUCTOSE

Reaction: beta-D-fructose + 3-dehydro-D-glucose = 3-dehydro-alpha-D-glucosyl beta-D-fructofuranoside + H2O
Mass and charge balanced.
EC numbers: 3.2.1.-; 3.2.1.218 (alpha-3'-ketoglucosidase)

The same reaction in each source database:
- MetaCyc 3-KETOGLUCOSIDASE-RXN: 3'-dehydrosucrose + H2O => 3-dehydro-D-glucopyranose + beta-D-fructofuranose
- ModelSEED rxn35676 (3-KETOGLUCOSIDASE-RXN.c.metaexp.BETA-D-FRUCTOSE): H2O + 3-Ketosucrose = 3-dehydro-alpha-D-glucose + beta-D-Fructose
